Type: protein
Organism: Homo sapiens

Targets:
- [this protein] increases the expression of MSX1 by transcriptional regulation (indirect). PMID 21177256
- [this protein] increases the expression of TGFB3 by transcriptional regulation (indirect). PMID 21177256
- [this protein] increases the expression of TPO by transcriptional regulation. PMID 27347897

Regulator: FOXE1
Identifier: O00358
Protein name: Forkhead box protein E1